# cobalamin (5'-phosphate) synthase (cobV, PA1281); also called cobS

Organism: Pseudomonas aeruginosa PAO1
Location: Cytoplasmic Membrane
General function: cofactor biosynthetic process, cobalamin biosynthetic process
Specific function: cobalamin 5'-phosphate synthase activity

## Gene Ontology
Function: cobalamin 5'-phosphate synthase activity
Process: cofactor biosynthetic process; cobalamin biosynthetic process